# Glucokinase (gene GCK, UniProt P35557, HMDBP00210, locus 7p15.3-p15.1); also called HK IV, HK4, Hexokinase type IV, Hexokinase-4, Hexokinase-D

Organism: Homo sapiens
Type: enzyme
EC: 2.7.1.1
General function: Involved in ATP binding
Specific function: Catalyzes the initial step in utilization of glucose by the beta-cell and liver at physiological glucose concentration. Glucokinase has a high Km for glucose, and so it is effective only when glucose is abundant. The role of GCK is to provide G6P for the synthesis of glycogen. Pancreatic glucokinase plays an important role in modulating insulin secretion. Hepatic glucokinase helps to facilitate the uptake and conversion of glucose by acting as an insulin-sensitive determinant of hepatic glucose usage.
Domains: Hexokinase_1 (PF00349), Hexokinase_2 (PF03727)

## Reactions
reaction R00299 (experimental data)
reaction R01600 (experimental data)
reaction R01786 (experimental data)

## Pathways
Amino sugar and nucleotide sugar metabolism (map00520); Butirosin and neomycin biosynthesis (map00524); Galactose Metabolism (SMP00043); Galactose metabolism (map00052); Galactosemia (SMP00182); Galactosemia II (GALK) (SMP00495); Galactosemia III (SMP00496); Glycogen synthetase deficiency (SMP00552); Glycogenosis, Type III. Cori disease, Debrancher glycogenosis (SMP00553); Glycogenosis, Type IV. Amylopectinosis, Anderson disease (SMP00554); Glycogenosis, Type VI. Hers disease (SMP00555); Glycolysis / Gluconeogenesis (map00010); Insulin secretion (map04911); Insulin signaling pathway (map04910); Maturity onset diabetes of the young (map04950); Mucopolysaccharidosis VI. Sly syndrome (SMP00556); Nucleotide Sugars Metabolism (SMP00010); Starch and sucrose metabolism (map00500); Starch and Sucrose Metabolism (SMP00058); Sucrase-isomaltase deficiency (SMP00557); Trehalose Degradation (SMP00467); Type II diabetes mellitus (map04930)

## Associated metabolites
alpha-D-Glucose; Glucose 6-phosphate; D-Glucose; D-Mannose; Inosine triphosphate; Sorbitol; Adenosine triphosphate; Mannose 6-phosphate; Glucosamine 6-phosphate; ADP; dADP; Glucosamine; Deoxyadenosine triphosphate; IDP; beta-D-Glucose 6-phosphate; Beta-D-Fructose 6-phosphate; Sorbitol-6-phosphate

## Gene Ontology
Biological process: small molecule metabolic process; positive regulation of insulin secretion; cellular response to insulin stimulus; glycogen biosynthetic process; transmembrane transport; glycolysis; cellular response to glucose starvation; calcium ion import; elevation of cytosolic calcium ion concentration; NADP metabolic process; fructose 2,6-bisphosphate metabolic process; positive regulation of glycolysis; glucose transport; endocrine pancreas development; cellular glucose homeostasis; cellular response to leptin stimulus; detection of glucose; negative regulation of epinephrine secretion; negative regulation of gluconeogenesis; positive regulation of glycogen biosynthetic process; positive regulation of phosphorylation; regulation of glucose transport; regulation of glycolysis; regulation of potassium ion transport; second-messenger-mediated signaling
Cellular component: cytosol; mitochondrion; nucleoplasm; secretory granule; actin filament; cell cortex part
Function: binding; catalytic activity; transferase activity; transferase activity, transferring phosphorus-containing groups; nucleoside binding; purine nucleoside binding; adenyl nucleotide binding; adenyl ribonucleotide binding; atp binding; phosphotransferase activity, alcohol group as acceptor; hexokinase activity
Molecular function: magnesium ion binding; ATP binding; ADP binding; glucose binding; glucokinase activity
Process: metabolic process; primary metabolic process; carbohydrate metabolic process; small molecule metabolic process; alcohol metabolic process; monosaccharide metabolic process; hexose metabolic process; glucose metabolic process; glucose catabolic process; glycolysis

## References
PMID 14702039, PMID 15489334, PMID 12690205, PMID 1354840, PMID 1871135, PMID 1511800, PMID 1612194, PMID 1502186, PMID 1464666, PMID 8194664, PMID 15016359, PMID 19362831, PMID 1303265, PMID 8454109, PMID 8495817, PMID 8325892, PMID 8446612, PMID 8168652, PMID 9049484, PMID 10694920, PMID 9662401, PMID 9435328, PMID 10588527, PMID 11106831, PMID 11372010